A KEGG ortholog group

## Diseases
* Primary ciliary dyskinesia (H00564)
* Spermatogenic failure (H01282)

## Functional classification
* KEGG Orthology (KO) > Brite Hierarchies > Protein families: signaling and cellular processes > Cilium and associated proteins
* KEGG Orthology (KO) > Brite Hierarchies > Protein families: signaling and cellular processes > Cytoskeleton proteins
* Cilium and associated proteins > Motile cilia and associated proteins > Nexin-dynein regulatory complex
* Cytoskeleton proteins > Eukaryotic cytoskeleton proteins > Microtubules > Tubulin-binding proteins > Dyneins > Dynein-related proteins

This ortholog is dynein regulatry complex protein 1.
KEGG ortholog K19754
Symbol: DRC1

## Genes in model organisms
* Homo sapiens (human): DRC1
* Mus musculus (house mouse): Drc1
* Drosophila melanogaster (fruit fly): CG10958
* Rattus norvegicus (rat): Drc1
* Danio rerio (zebrafish): drc1

## References
* Wirschell M et al. The nexin-dynein regulatory complex subunit DRC1 is essential for motile cilia function in algae and humans. Nat Genet 45:262-8 (2013) PMID:23354437
